RHEA:33563: sphingosine kinase

Enzyme classification: EC 2.7.1.91, sphingosine kinase
Equation: (4R)-hydroxysphinganine + ATP = (4R)-hydroxysphinganine 1-phosphate + ADP + H(+)
Left side:
- (4R)-hydroxysphinganine [phytosphingosine(1+)]: CHEBI:64124; formula C18H40NO3, charge 1; SMILES CCCCCCCCCCCCCC[C@@H](O)[C@@H](O)[C@@H]([NH3+])CO
- ATP [ATP(4−)]: CHEBI:30616; formula C10H12N5O13P3, charge -4; SMILES Nc1ncnc2c1ncn2[C@@H]1O[C@H](COP(=O)([O-])OP(=O)([O-])OP(=O)([O-])[O-])[C@@H](O)[C@H]1O
Right side:
- (4R)-hydroxysphinganine 1-phosphate [phytosphingosine 1-phosphate(1−)]: CHEBI:64795; formula C18H39NO6P, charge -1; SMILES CCCCCCCCCCCCCC[C@@H](O)[C@@H](O)[C@@H]([NH3+])COP(=O)([O-])[O-]
- ADP [ADP(3−)]: CHEBI:456216; formula C10H12N5O10P2, charge -3; SMILES Nc1ncnc2c1ncn2[C@@H]1O[C@H](COP(=O)([O-])OP(=O)([O-])[O-])[C@@H](O)[C@H]1O
- H(+) [hydron]: CHEBI:15378; formula H, charge 1; SMILES [H+]
Reaction SMILES (left to right): CCCCCCCCCCCCCC[C@@H](O)[C@@H](O)[C@@H]([NH3+])CO.NC1=NC=NC2=C1N=CN2[C@@H]1O[C@H](COP(=O)([O-])OP(=O)([O-])OP(=O)([O-])[O-])[C@@H](O)[C@H]1O>>CCCCCCCCCCCCCC[C@@H](O)[C@@H](O)[C@@H]([NH3+])COP(=O)([O-])[O-].NC1=NC=NC2=C1N=CN2[C@@H]1O[C@H](COP(=O)([O-])OP(=O)([O-])[O-])[C@@H](O)[C@H]1O.[H+]
Status: approved, chemically balanced.
Gene Ontology function: GO:0008481 sphingosine kinase activity
Cross-references: MetaCyc RXN3O-458
Specific form of: a sphingoid base + ATP = a sphingoid 1-phosphate + ADP + H(+) (RHEA:51496)

Enzymes curated in Swiss-Prot (4 proteins, 3 organisms):
- Mus musculus (Mouse): Sphk2, Sphingosine kinase 2 (Q9JIA7; physiological direction left-to-right; experimental; PMID:10751414)
- Saccharomyces cerevisiae (strain ATCC 204508 / S288c) (Baker's yeast): LCB5, Sphingoid long chain base kinase 5 (Q06147; physiological direction left-to-right; experimental; PMID:25345524, PMID:9677363); LCB4, Sphingoid long chain base kinase 4 (Q12246; physiological direction left-to-right; experimental; PMID:25345524, PMID:9677363)
- Homo sapiens (Human): SPHK2, Sphingosine kinase 2 (Q9NRA0; by similarity)

Literature: PMID:10751414, PMID:31916624, PMID:25345524, PMID:9677363
